NAD(+) biosynthesis in Pseudomonas fluorescens (strain ATCC BAA-477 / NRRL B-23932 / Pf-5)

Class: Cofactor biosynthesis

Sub-pathway: deamido-NAD(+) from nicotinate D-ribonucleotide
Step 1 of 1: Probable nicotinate-nucleotide adenylyltransferase, gene nadD (PFL_5455), UniProt Q4K5G0, EC 2.7.7.18
  nicotinate beta-D-ribonucleotide + ATP + H(+) = deamido-NAD(+) + diphosphate [RHEA:22860]
  Evidence for the pathway: by sequence model
